Automatic matches of the figure's words to Homo sapiens gene names (unchecked): HGF, GRB2, SRC, STAT3, CRKL, RAC1, RHO, CDC42, MTOR, CD44, GAB1, AXL

Caption: Potential molecular signaling pathways mediated by MET receptor tyrosine kinase in neurons. The activation of the MET signaling pathway is initiated by hepatocyte growth factor (HGF) binding, which induces MET dimerization and transphosphorylation of two critical tyrosine residues (Tyr1234 and Tyr1235) in the tyrosine kinase domain to activate the intrinsic kinase activity of MET. The ensuing phosphorylation of two additional tyrosine residuals (Tyr1349 and Tyr1356) in the multisubstrate docking sites recruits downstream adaptor proteins including Grb2, Gab1, and SHC to activate cascades of downstream pathways that involve major signal transducers such as PLCγ, AKT, MAPK/Erk1/2, STAT3, focal adhesion kinase (FAK), and Rho family of small GTPases (Rho, Rac1, and Cdc42). Note that PI3 kinase can be directly activated by binding either to the multisubstrate docking site or downstream to Gab1 activation. Although most of these signaling events are established in nonneuronal cells, it is possible that these molecular pathways cooperate in developing neurons to mediate the outcome of neuronal survival, morphogenesis and proliferation, projection and motility, and activity-dependent gene transcription. Indeed, there has been some experimental evidence that MET signaling in neurons activates PI3K–AKT pathway and MAP kinase pathway (indicated by shaded boxes). MET has been shown to directly interact with other membrane-bound proteins in neurons, such as AXL, CD44, and plexins (which bind to semaphorins). The extent to which these membrane protein interactions and the intracellular signaling pathways in mediating the functional developmental outcomes in neurons has yet to be ascertained.
Paper: MET Receptor Tyrosine Kinase as an Autism Genetic Risk Factor. Yun Peng, et al. Int Rev Neurobiol. ;113:135-165. PMC3936406, Figure 5.1
Pathway figure: Molecular signaling pathways mediated by MET receptor tyrosine kinase in neurons
